A lipid-related gene of Homo sapiens (LIPID MAPS Proteome Database).

EC Number: 2.7.1.107
Summary: Diacylglycerol kinases (DGKs) are regulators of the intracellular concentration of the second messenger diacylglycerol (DAG) and thus play a key role in cellular processes. Nine mammalian isotypes have been identified, which are encoded by separate genes. Mammalian DGK isozymes contain a conserved catalytic (kinase) domain and a cysteine-rich domain (CRD). The protein encoded by this gene is a diacylglycerol kinase, beta isotype. Two alternatively spliced transcript variants have been found for this gene. [provided by RefSeq, Jul 2008]
Catalytic Activity: ATP + 1,2-diacyl-sn-glycerol = ADP + 1,2- diacyl-sn-glycerol 3-phosphate.
Enzyme Regulation: Stimulated by phosphatidylserine.
Function: Exhibits high phosphorylation activity for long-chain diacylglycerols.
Similarity: Belongs to the eukaryotic diacylglycerol kinase family.
Similarity: Contains 1 DAGKc domain. {ECO
Similarity: Contains 2 EF-hand domains. {ECO
Similarity: Contains 2 phorbol-ester/DAG-type zinc fingers.
Subcellular Location: Cytoplasm .
KEGG pathways: Glycerolipid metabolism; Glycerophospholipid metabolism; Metabolic pathways
Reactome pathways: GPCR downstream signaling
GO function: ATP binding (IEA); calcium ion binding (IEA); diacylglycerol kinase activity (IEA); NAD+ kinase activity (IEA)
GO process: blood coagulation (TAS); intracellular signal transduction (IEA); platelet activation (TAS); protein kinase C-activating G-protein coupled receptor signaling pathway (IEA)
GO component: cytoplasm (IEA); plasma membrane (TAS)
Domains: ATP-NAD kinase-like domain; Diacylglycerol kinase type I, N-terminal; Diacylglycerol kinase, accessory domain; Diacylglycerol kinase, catalytic domain; EF-Hand 1, calcium-binding site; EF-hand domain; EF-hand domain pair; Protein kinase C-like, phorbol ester/diacylglycerol-binding domain

This is DGKB, diacylglycerol kinase, beta 90kDa (Homo sapiens).